Class: enzyme

Ligands:
10-Me-Aplog-1 (activator, activation; pKi 9.3; human; PMID 22625994)
CC-90005 (inhibitor, inhibition; pIC50 8.1; human; PMID 34355886)
GSK690693 (inhibitor, inhibition; pIC50 8.7; human; PMID 18800763)
PKCθ inhibitor 14 (inhibitor, inhibition, selective; pIC50 9.6; human; PMID 27117263)
aplithianine A (inhibitor, inhibition; pIC50 7.4; human; PMID 37843072)
compound 41 [PMID: 25000588] (inhibitor, inhibition, selective; pIC50 7.6; human; PMID 25000588)
darovasertib (inhibitor, inhibition; pIC50 9.4; human)
sotrastaurin (inhibitor, inhibition; pIC50 9.0; human; PMID 19827831)

Target: protein kinase C theta
Family: Delta subfamily
Genes: human PRKCQ; mouse Prkcq; rat Prkcq